Possible Homo sapiens genes, matched automatically to the figure's text: BDNF, CCL2, CX3CR1, NRG1, GRK2, ERBB2, CCR2

Caption: Activation of glia and neurons in the dorsal horn of the spinal cord after peripheral injury. (a) Microglia-neuron interactions. Upon activation, afferent nerve terminals release neurotransmitters, substance P, CGRP, glutamate (Glu), ATP and BDNF, as well as inflammatory mediators including IL-6 and CCL2 and the growth and differentiation factor neuregulin-1 (NRG-1), into the spinal cord. Three examples are shown. (1) Neuronal NRG-1 acts on microglial erbB2, leading to IL-1β release. (2) Microglial cathepsin S (catS) cleaves neuronal CX3CL1, which binds CX3CR1 and stimulates phosphorylation of p38 MAPK in microglia. This pathway may be inhibited by protein-coupled receptor kinase 2 (GRK2). (3) ATP binds P2X4 and induces BDNF release from microglia, which upon binding TrkB receptor induces a shift in the chloride anion gradient and GABAA receptor-mediated depolarization in dorsal horn neurons. (b) Astrocyte-neuron interactions. (1) Astrocytes release glutamate and D-serine, which bind extrasynaptic and synaptic NMDA receptors on neurons, respectively. (2) Injury-induced downregulation of astrocytic GLT-1 alters glutamate homeostasis in the synaptic cleft. (3) TNF-α activates the JNK1 pathway, which leads to release of CCL2 and alterations in NMDAR and AMPAR activity. (c) Cross-talk between nerve terminals, astrocytes and glia. (1) TLR priming and purinergic signaling increase IL-1β release by glia, which modulates NMDA receptor activity on postsynaptic neurons. TIMPs in astrocytes inhibit MMP-mediated cleavage of pro–IL-1β. (2) Microglial IL-18 binds IL18R on astrocytes and induces NF-κB activity and upregulation of inflammatory cytokines. Dashed lines represent multiple intermediate signaling events.
Paper: Interactions between the immune and nervous systems in pain. Ke Ren, et al. Nat Med. ;16(11):1267-1276. PMC3077564, F3
Pathway figure: Activation of glia and neurons in the dorsal horn of the spinal cord after peripheral injury
